DTTP biosynthesis in Stutzerimonas stutzeri (strain A1501) (Pseudomonas stutzeri)

Class: Pyrimidine metabolism

Member: Thymidylate synthase, gene thyA (PST_0414), UniProt A4VGL9, EC 2.1.1.45
  dUMP + (6R)-5,10-methylene-5,6,7,8-tetrahydrofolate = 7,8-dihydrofolate + dTMP [RHEA:12104]
  Location: Cytoplasm
  Function: Catalyzes the reductive methylation of 2'-deoxyuridine-5'-monophosphate (dUMP) to 2'-deoxythymidine-5'-monophosphate (dTMP) while utilizing 5,10-methylenetetrahydrofolate (mTHF) as the methyl donor and reductant in the reaction, yielding dihydrofolate (DHF) as a by-product. This enzymatic reaction provides an intracellular de novo source of dTMP, an essential precursor for DNA biosynthesis.
  Evidence for the pathway: by sequence model
